# Module M56.44: manganese ion transmembrane transport

Organism: Escherichia coli str. K-12 substr. MG1655
Source: Abasy Atlas
Method: natural decomposition of the regulatory network into locally independent modules

Genes:
- mntP: manganese export protein
- mntR: MntR
- mntS: small protein MntS
- rybA: RybA small RNA

Enriched processes: manganese ion transmembrane transport (GO:0071421, q = 1.5e-02); positive regulation of DNA-templated transcription, initiation (GO:2000144, q = 2.6e-02)
